Organism: Vanderwaltozyma polyspora (strain ATCC 22028 / DSM 70294 / BCRC 21397 / CBS 2163 / NBRC 10782 / NRRL Y-8283 / UCD 57-17) (Kluyveromyces polysporus)

Member: tRNA (guanine-N(7)-)-methyltransferase, gene TRM8, UniProt A7TT36, EC 2.1.1.33
  guanosine(46) in tRNA + S-adenosyl-L-methionine = N(7)-methylguanosine(46) in tRNA + S-adenosyl-L-homocysteine [RHEA:42708]
  Location: Nucleus
  Evidence for the pathway: by sequence model
Member: tRNA (guanine-N(7)-)-methyltransferase non-catalytic subunit TRM82, gene TRM82, UniProt A7TEN6
  Location: Nucleus
  Function: Required for the formation of N(7)-methylguanine at position 46 (m7G46) in tRNA. In the complex, it is required to stabilize and induce conformational changes of the catalytic subunit.
  Evidence for the pathway: by sequence model

Pathway: N(7)-methylguanine-tRNA biosynthesis (trna modification) in Vanderwaltozyma polyspora (strain ATCC 22028 / DSM 70294 / BCRC 21397 / CBS 2163 / NBRC 10782 / NRRL Y-8283 / UCD 57-17) (Kluyveromyces polysporus).
